Peptidoglycan biosynthesis in Bordetella parapertussis (strain 12822 / ATCC BAA-587 / NCTC 13253)

Class: Cell wall biogenesis

Member: D-alanine--D-alanine ligase, gene ddl (BPP3750), UniProt Q7W4B6, EC 6.3.2.4
  2 D-alanine + ATP = D-alanyl-D-alanine + ADP + phosphate + H(+) [RHEA:11224]
  Cofactors: Mg(2+), Mn(2+)
  Location: Cytoplasm
  Evidence for the pathway: by sequence model
Member: Phospho-N-acetylmuramoyl-pentapeptide-transferase, gene mraY (BPP3755), UniProt Q7W4B1, EC 2.7.8.13
  UDP-N-acetyl-alpha-D-muramoyl-L-alanyl-gamma-D-glutamyl-meso-2,6-diaminopimeloyl-D-alanyl-D-alanine + di-trans,octa-cis-undecaprenyl phosphate = di-trans,octa-cis-undecaprenyl diphospho-N-acetyl-alpha-D-muramoyl-L-alanyl-D-glutamyl-meso-2,6-diaminopimeloyl-D-alanyl-D-alanine + UMP [RHEA:28386]
  Cofactors: Mg(2+)
  Location: Cell inner membrane; Multi-pass membrane protein
  Evidence for the pathway: by sequence model
Member: Biosynthetic peptidoglycan transglycosylase, gene mtgA (BPP3925), UniProt Q7W3V2, EC 2.4.99.28
  [GlcNAc-(1->4)-Mur2Ac(oyl-L-Ala-gamma-D-Glu-L-Lys-D-Ala-D-Ala)](n)-di-trans,octa-cis-undecaprenyl diphosphate + beta-D-GlcNAc-(1->4)-Mur2Ac(oyl-L-Ala-gamma-D-Glu-L-Lys-D-Ala-D-Ala)-di-trans,octa-cis-undecaprenyl diphosphate = [GlcNAc-(1->4)-Mur2Ac(oyl-L-Ala-gamma-D-Glu-L-Lys-D-Ala-D-Ala)](n+1)-di-trans,octa-cis-undecaprenyl diphosphate + di-trans,octa-cis-undecaprenyl diphosphate + H(+) [RHEA:23708]
  Location: Cell inner membrane; Single-pass membrane protein
  Evidence for the pathway: by sequence model
Member: UDP-N-acetylglucosamine 1-carboxyvinyltransferase, gene murA (BPP4265), UniProt Q7W2Y6, EC 2.5.1.7
  phosphoenolpyruvate + UDP-N-acetyl-alpha-D-glucosamine = UDP-N-acetyl-3-O-(1-carboxyvinyl)-alpha-D-glucosamine + phosphate [RHEA:18681]
  Location: Cytoplasm
  Function: Cell wall formation. Adds enolpyruvyl to UDP-N-acetylglucosamine.
  Evidence for the pathway: by sequence model
Member: UDP-N-acetylenolpyruvoylglucosamine reductase, gene murB (BPP3497), UniProt Q7W509, EC 1.3.1.98
  UDP-N-acetyl-alpha-D-muramate + NADP(+) = UDP-N-acetyl-3-O-(1-carboxyvinyl)-alpha-D-glucosamine + NADPH + H(+) [RHEA:12248]
  Cofactors: FAD
  Location: Cytoplasm
  Function: Cell wall formation.
  Evidence for the pathway: by sequence model
Member: UDP-N-acetylmuramate--L-alanine ligase, gene murC (BPP3751), UniProt Q7W4B5, EC 6.3.2.8
  UDP-N-acetyl-alpha-D-muramate + L-alanine + ATP = UDP-N-acetyl-alpha-D-muramoyl-L-alanine + ADP + phosphate + H(+) [RHEA:23372]
  Location: Cytoplasm
  Function: Cell wall formation.
  Evidence for the pathway: by sequence model
Member: UDP-N-acetylmuramoylalanine--D-glutamate ligase, gene murD (BPP3754), UniProt Q7W4B2, EC 6.3.2.9
  UDP-N-acetyl-alpha-D-muramoyl-L-alanine + D-glutamate + ATP = UDP-N-acetyl-alpha-D-muramoyl-L-alanyl-D-glutamate + ADP + phosphate + H(+) [RHEA:16429]
  Location: Cytoplasm
  Evidence for the pathway: by sequence model
Member: UDP-N-acetylglucosamine--N-acetylmuramyl-(pentapeptide) pyrophosphoryl-undecaprenol N-acetylglucosamine transferase, gene murG (BPP3752), UniProt Q7W4B4, EC 2.4.1.227
  di-trans,octa-cis-undecaprenyl diphospho-N-acetyl-alpha-D-muramoyl-L-alanyl-D-glutamyl-meso-2,6-diaminopimeloyl-D-alanyl-D-alanine + UDP-N-acetyl-alpha-D-glucosamine = di-trans,octa-cis-undecaprenyl diphospho-[N-acetyl-alpha-D-glucosaminyl-(1->4)]-N-acetyl-alpha-D-muramoyl-L-alanyl-D-glutamyl-meso-2,6-diaminopimeloyl-D-alanyl-D-alanine + UDP + H(+) [RHEA:31227]
  Location: Cell inner membrane; Peripheral membrane protein; Cytoplasmic side
  Evidence for the pathway: by sequence model
